Pantothenic Acid
organism not stated, Comparative Toxicogenomics Database, MeSH D010205

Interactions in context:
- SLC5A6 results in increased uptake of Pantothenic Acid (PMID 11834205)
- VNN1 results in increased metabolism of Pantothenic Acid (PMID 15282320)

Effects on cell and tissue processes:
- Pantothenic Acid results in increased positive regulation of wound healing, in Tissues (PMID 11214479)
